Organism: Staphylococcus capitis SK14
Source: RegPrecise 3
Regulator type: RNA regulatory element
Size: 6 genes in 4 operons
Method: comparative genomics reconstruction; positions are relative to the first gene's start codon

Regulated operons:
- metX. Element: AATCTTATTTCGAGA... at -167 (score 64.2). Genes: metX (STACA0001_1363): Homoserine O-acetyltransferase (EC 2.3.1.31).
- metT. Element: ACTTATCGAGAGAAG... at -291 (score 77.3). Genes: metT (STACA0001_1163): Methionine transporter MetT.
- metK. Element: TCTCTTATCCTGAGT... at -221 (score 80.8). Genes: metK (STACA0001_0676): S-adenosylmethionine synthetase (EC 2.5.1.6).
- metN-metP-metQ. Element: ACTCTTATCGAGAGA... at -193 (score 89.6). Genes: metN (STACA0001_0218): Methionine ABC transporter ATP-binding protein; metP (STACA0001_0217): Methionine ABC transporter permease protein; metQ (STACA0001_0216): Methionine ABC transporter substrate-binding protein.

Regulon: SAM regulon
Biological process: Methionine biosynthesis
Effector: S-adenosylmethionine
Regulator family: RF00162
Regulog: SAM - Staphylococcaceae
